Organism: Clostridium acetobutylicum ATCC 824
Source: RegPrecise 3
Regulator type: RNA regulatory element
Size: 3 genes in 1 operons
Method: comparative genomics reconstruction; positions are relative to the first gene's start codon

Regulated operons:
Operon infC-rpmI-rplT
  Element: AGTATTGAAGAAGAA... at -149 (score 57.5)
  infC (CAC2361): Translation initiation factor 3
  rpmI (CAC2360): LSU ribosomal protein L35p
  rplT (CAC2359): LSU ribosomal protein L20p

Regulon: L20_leader regulon
Biological process: Ribosome biogenesis
Regulator family: RF00558
Regulog: L20_leader - Clostridiaceae
